Target: MYF6
Organism: Homo sapiens
Identifier: P23409
Protein name: Myogenic factor 6

Regulation collected from pathway and interaction resources:
1. CSRP3 (Cysteine and glycine-rich protein 3) activates MYF6 [HPRD, SIGNOR; PMID 9234731]
2. PRKACA (cAMP-dependent protein kinase catalytic subunit alpha) acts on MYF6 [iPTMnet; PMID 8413199]
3. Signalling regulators without a cited paper, each inhibits MYF6: CREBBP, EP300, MYB, MYOD1, ZFHX3 [Wang]
4. Signalling regulators without a cited paper, each activates MYF6: CSNK2A1, MAPKAPK3, MYF5, PIK3C3 [Wang]
5. MYOG (Myogenin) induces transcription of MYF6 [ExTRI, GEREDB, SIGNOR; PMID 7739551, 7852366, 9056635, 9186058]
6. MEF2A (Myocyte-specific enhancer factor 2A) induces transcription of MYF6 [ExTRI, SIGNOR, TFactS; PMID 7739551, 7852366, 9056635]
7. AR (Androgen receptor) regulates transcription of MYF6 [HTRIdb; PMID 20610535]
8. MEF2C (Myocyte-specific enhancer factor 2C) induces transcription of MYF6 [SIGNOR; PMID 7739551]
9. MEF2D (Myocyte-specific enhancer factor 2D) induces transcription of MYF6 [SIGNOR; PMID 7739551]
10. Binding partners, no direction known: ID1 [Cui2007, HPRD, NetPath, SPIKE, Wang; PMID 9242638]; ID2 [Cui2007, HPRD, NetPath, SPIKE, Wang; PMID 9242638]; ID3 [Cui2007, HPRD, NetPath, SPIKE, Wang; PMID 9242638]; TCF12 [HINT, IntAct; PMID 33961781, 21516116]

Intercellular roles and location: intracellular
NetPath pathways: Inhibitor of differentiation (ID)